MNXR173498: R06480

Reaction: 7 malonyl-CoA + (2S)-2-methylbutanoyl-CoA + 21 H(+) + 9 NADPH + 5 (R)-methylmalonyl-CoA = 12 CO2 + 9 NADP(+) + 6,8a-seco-6,8a-deoxy-5-oxoavermectin "2a" aglycone + 13 CoA + 5 H2O
Mass and charge balanced.

The same reaction in each source database:
- ModelSEED rxn15623 (R06480): 9 NADPH + 21 H+ + 7 Malonyl-CoA + 2-Methylbutyryl-CoA + 5 L-methylmalonyl-CoA = 5 H2O + 9 NADP + 13 CoA + 12 CO2 + 6,8a-Seco-6,8a-deoxy-5-oxoavermectin ''2a'' aglycone
